Deferoxamine (part 2 of 4)
Homo sapiens, Comparative Toxicogenomics Database, MeSH D003676

- GOSR1 protein affects the reaction [Deferoxamine inhibits the reaction [Nitroprusside results in decreased phosphorylation of MAPK3 protein]] (PMID 31066958)
- Deferoxamine inhibits the reaction [[Antimony Potassium Tartrate results in increased abundance of Antimony] which results in decreased expression of GPX4 protein] (PMID 39954839)
- Deferoxamine inhibits the reaction [beryllium sulfate results in decreased expression of GPX4 mRNA] (PMID 36843388)
- Deferoxamine inhibits the reaction [bisphenol A results in decreased expression of GPX4 protein] (PMID 38103660, 38326183)
- Deferoxamine inhibits the reaction [Cisplatin results in decreased expression of GPX4 mRNA] (PMID 39353481)
- Deferoxamine inhibits the reaction [Cisplatin results in decreased expression of GPX4 protein] (PMID 39353481)
- Deferoxamine inhibits the reaction [Firemaster BP-6 results in decreased expression of GPX4 protein] (PMID 39934342)
- Deferoxamine inhibits the reaction [Phosphorus analog results in decreased expression of GPX4 protein] (PMID 38653377)
- Deferoxamine inhibits the reaction [Diquat results in increased cleavage of GSDME protein] (PMID 38128689)
- Deferoxamine inhibits the reaction [Fenretinide results in increased phosphorylation of GSK3B protein] (PMID 25246272)
- Deferoxamine promotes the reaction [ferric ammonium citrate results in decreased expression of HAMP mRNA] (PMID 25633564)
- 2-(2-amino-3-methoxyphenyl)-4H-1-benzopyran-4-one inhibits the reaction [Deferoxamine results in increased expression of HIF1A protein] (PMID 16527254)
- 3-(5'-hydroxymethyl-2'-furyl)-1-benzylindazole inhibits the reaction [Deferoxamine results in increased expression of HIF1A protein] (PMID 11286986)
- Arsenic Trioxide promotes the reaction [Deferoxamine results in increased expression of HIF1A protein] (PMID 16330433)
- Cadmium inhibits the reaction [Deferoxamine results in increased expression of HIF1A protein] (PMID 10866824)
- [Deferoxamine co-treated with tert-Butylhydroperoxide] results in increased expression of HIF1A mRNA (PMID 35690295)
- Deferoxamine inhibits the reaction [myricetin inhibits the reaction [Formaldehyde results in increased expression of HIF1A mRNA]] (PMID 36116563)
- Deferoxamine inhibits the reaction [myricetin inhibits the reaction [Formaldehyde results in increased expression of HIF1A protein]] (PMID 36116563)
- Deferoxamine promotes the reaction [[HIF1A protein binds to VEGFA promoter] which results in increased expression of VEGFA mRNA] (PMID 19695866)
- Deferoxamine promotes the reaction [Oxygen deficiency results in increased expression of HIF1A protein] (PMID 34648812)
- [Deferoxamine results in decreased abundance of Iron] which results in increased expression of HIF1A mRNA (PMID 12393473)
- Deferoxamine results in increased expression of and results in increased stability of HIF1A protein (PMID 17015263)
- Deferoxamine results in increased stability of and results in increased expression of HIF1A protein (PMID 17364964)
- dihydrotanshinone I inhibits the reaction [Deferoxamine results in increased expression of HIF1A protein] (PMID 26282490)
- [Doxorubicin co-treated with Deferoxamine] results in increased expression of HIF1A protein (PMID 34126102)
- ferric citrate inhibits the reaction [Deferoxamine results in increased expression of HIF1A protein] (PMID 16527254, 17015263)
- [Glucose co-treated with Deferoxamine] results in increased expression of HIF1A mRNA (PMID 33962019)
- Melatonin inhibits the reaction [[Glucose co-treated with Deferoxamine] results in increased expression of HIF1A mRNA] (PMID 33962019)
- MIR184 mRNA inhibits the reaction [[Deferoxamine co-treated with tert-Butylhydroperoxide] results in increased expression of HIF1A mRNA] (PMID 35690295)
- N-(2-cyclohexyloxy-4-nitrophenyl)methanesulfonamide inhibits the reaction [Deferoxamine results in increased expression of HIF1A protein] (PMID 16527254)
- [Paclitaxel co-treated with FV-429 compound co-treated with Deferoxamine] promotes the reaction [Oxygen deficiency results in increased expression of HIF1A protein] (PMID 34648812)
- ST6GAL1 protein promotes the reaction [Deferoxamine results in increased expression of HIF1A protein] (PMID 29475939)
- TP53 gene mutant form promotes the reaction [Deferoxamine results in increased expression of HIF1A protein] (PMID 16527254)
- Deferoxamine inhibits the reaction [myricetin inhibits the reaction [Formaldehyde results in increased expression of HK2 mRNA]] (PMID 36116563)
- Deferoxamine inhibits the reaction [myricetin inhibits the reaction [Formaldehyde results in increased expression of HK2 protein]] (PMID 36116563)
- Doxorubicin inhibits the reaction [Deferoxamine results in increased expression of HK2 protein] (PMID 34126102)
- Deferoxamine affects the reaction [7,8-Dihydro-7,8-dihydroxybenzo(a)pyrene 9,10-oxide affects the expression of HMOX1 protein] (PMID 36450496)
- Deferoxamine inhibits the reaction [Cadmium Chloride results in increased activity of HMOX1 protein] (PMID 20934533)
- Deferoxamine inhibits the reaction [Cadmium Chloride results in increased expression of HMOX1 mRNA] (PMID 20934533)
- Deferoxamine inhibits the reaction [Cadmium Chloride results in increased expression of HMOX1 protein] (PMID 20934533)
- Deferoxamine inhibits the reaction [Carbon Tetrachloride results in increased expression of HMOX1 mRNA] (PMID 39367970)
- Deferoxamine inhibits the reaction [Coal Ash results in increased expression of HMOX1 protein] (PMID 21626191)
- Deferoxamine inhibits the reaction [Ethacrynic Acid affects the localization of HMOX1 protein] (PMID 26945724)
- Deferoxamine inhibits the reaction [Ethacrynic Acid results in increased expression of HMOX1 mRNA] (PMID 26945724)
- Deferoxamine inhibits the reaction [Fenretinide results in increased expression of HMOX1 protein] (PMID 25246272)
- Deferoxamine inhibits the reaction [Oxygen results in increased expression of HMOX1 mRNA] (PMID 9747510)
- Deferoxamine inhibits the reaction [phenethyl isothiocyanate results in increased expression of HMOX1 mRNA] (PMID 26945724)
- Deferoxamine inhibits the reaction [phenethyl isothiocyanate results in increased expression of HMOX1 protein] (PMID 26945724)
- Deferoxamine inhibits the reaction [sulforaphane results in increased expression of HMOX1 mRNA] (PMID 26945724)
- Deferoxamine inhibits the reaction [Zinc results in increased expression of HMOX1 mRNA] (PMID 22564156)
- Deferoxamine inhibits the reaction [Zinc results in increased expression of HMOX1 protein] (PMID 22564156)
- [Deferoxamine results in decreased abundance of Iron] which results in decreased expression of HMOX1 mRNA (PMID 12393473)
- ferrous sulfate inhibits the reaction [Deferoxamine inhibits the reaction [Cadmium Chloride results in increased activity of HMOX1 protein]] (PMID 20934533)
- ferrous sulfate inhibits the reaction [Deferoxamine inhibits the reaction [Cadmium Chloride results in increased expression of HMOX1 mRNA]] (PMID 20934533)
- ferrous sulfate inhibits the reaction [Deferoxamine inhibits the reaction [phenethyl isothiocyanate results in increased expression of HMOX1 mRNA]] (PMID 26945724)
- ferrous sulfate inhibits the reaction [Deferoxamine inhibits the reaction [phenethyl isothiocyanate results in increased expression of HMOX1 protein]] (PMID 26945724)
- ferrous sulfate inhibits the reaction [Deferoxamine inhibits the reaction [sulforaphane results in increased expression of HMOX1 mRNA]] (PMID 26945724)
- ferric ammonium citrate inhibits the reaction [Deferoxamine results in increased expression of HSPA1A protein] (PMID 19515424)
- [Deferoxamine results in decreased abundance of Iron] which results in decreased expression of HSPA1L mRNA (PMID 12393473)
- Antineoplastic Agents, Immunological inhibits the reaction [[Deferoxamine co-treated with tert-Butylhydroperoxide] results in increased expression of HSPA6 mRNA] (PMID 35690295)
- [Deferoxamine co-treated with tert-Butylhydroperoxide] results in increased expression of HSPA6 mRNA (PMID 35690295)
- MIR184 mRNA inhibits the reaction [[Deferoxamine co-treated with tert-Butylhydroperoxide] results in increased expression of HSPA6 mRNA] (PMID 35690295)
- [Deferoxamine results in decreased abundance of Iron] which results in decreased expression of HSPA9 mRNA (PMID 12393473)
- [Deferoxamine co-treated with tert-Butylhydroperoxide] results in increased expression of HSPD1 mRNA (PMID 35690295)
- ferric ammonium citrate inhibits the reaction [Deferoxamine results in increased expression of HSPD1 protein] (PMID 19515424)
- MIR184 mRNA inhibits the reaction [[Deferoxamine co-treated with tert-Butylhydroperoxide] results in increased expression of HSPD1 mRNA] (PMID 35690295)
- [Deferoxamine results in decreased abundance of Iron] which results in decreased expression of HSPH1 mRNA (PMID 12393473)
- [Deferoxamine affects the abundance of Iron] inhibits the reaction [TNF protein results in increased expression of ICAM1 mRNA] (PMID 12633744)
- [Deferoxamine affects the abundance of Iron] inhibits the reaction [TNF protein results in increased expression of ICAM1 protein] (PMID 12633744)
- Deferoxamine inhibits the reaction [Particulate Matter results in increased expression of IL1A mRNA] (PMID 21703343)
- Deferoxamine inhibits the reaction [Particulate Matter results in increased expression of IL1B mRNA] (PMID 20801209)
- Deferoxamine promotes the reaction [Lipopolysaccharides results in increased expression of IL1B mRNA] (PMID 9851740)
- ferric chloride inhibits the reaction [Deferoxamine promotes the reaction [Lipopolysaccharides results in increased expression of IL1B mRNA]] (PMID 9851740)
- Deferoxamine inhibits the reaction [Particulate Matter results in increased secretion of IL25 protein] (PMID 39189708)
- Deferoxamine inhibits the reaction [2,2',4,4'-tetrabromodiphenyl ether results in increased expression of and results in increased secretion of IL6 protein] (PMID 24296301)
- Deferoxamine inhibits the reaction [Coal Ash results in increased expression of IL6 mRNA] (PMID 9651185)
- Deferoxamine inhibits the reaction [Coal Ash results in increased expression of IL6 protein] (PMID 9344885)
- [Deferoxamine results in decreased abundance of Iron] which results in increased expression of JUN mRNA (PMID 12393473)
- Deferoxamine results in decreased expression of and results in decreased activity of KDM1A protein (PMID 23483119)
- Deferoxamine results in decreased expression of and results in decreased activity of KDM4A protein (PMID 23483119)
- [Glucose co-treated with Deferoxamine] results in increased expression of KDR mRNA (PMID 33962019)
- Melatonin inhibits the reaction [[Glucose co-treated with Deferoxamine] results in increased expression of KDR mRNA] (PMID 33962019)
- Deferoxamine inhibits the reaction [myricetin inhibits the reaction [Formaldehyde results in increased expression of LDHA mRNA]] (PMID 36116563)
- Deferoxamine inhibits the reaction [myricetin inhibits the reaction [Formaldehyde results in increased expression of LDHA protein]] (PMID 36116563)
- [Deferoxamine results in decreased abundance of Iron] which results in increased expression of LOX mRNA (PMID 12393473)
- Deferoxamine inhibits the reaction [Hydrogen Peroxide affects the localization of MAP1LC3A protein] (PMID 21742779)
- Deferoxamine inhibits the reaction [di-n-propyldithiocarbamate results in increased expression of and results in increased lipidation of MAP1LC3B protein] (PMID 32687844)
- Iron affects the reaction [Deferoxamine results in increased expression of MAP1LC3B protein] (PMID 25301941)
- Deferoxamine inhibits the reaction [Plant Extracts results in increased phosphorylation of MAP3K5 protein] (PMID 20206247)
- Deferoxamine inhibits the reaction [Nitroprusside results in decreased phosphorylation of MAPK1 protein] (PMID 31066958)
- Deferoxamine inhibits the reaction [Nitroprusside results in decreased phosphorylation of MAPK3 protein] (PMID 31066958)
- Deferoxamine inhibits the reaction [Plant Extracts results in increased phosphorylation of MAPK8 protein] (PMID 20206247)
- Deferoxamine inhibits the reaction [Plant Extracts results in increased phosphorylation of MAPK9 protein] (PMID 20206247)
- Nitroprusside inhibits the reaction [Deferoxamine results in increased cleavage of MCL1 protein] (PMID 16374551)
- Vanadates inhibits the reaction [Deferoxamine results in increased cleavage of MCL1 protein] (PMID 16374551)
- [Glucose co-treated with Deferoxamine] results in increased expression of MFF mRNA (PMID 33962019)
- Melatonin inhibits the reaction [[Glucose co-treated with Deferoxamine] results in increased expression of MFF mRNA] (PMID 33962019)
- [Glucose co-treated with Deferoxamine] results in decreased expression of MFN2 mRNA (PMID 33962019)
- Melatonin affects the reaction [[Glucose co-treated with Deferoxamine] results in decreased expression of MFN2 mRNA] (PMID 33962019)
- [Glucose co-treated with Deferoxamine] results in increased expression of MIEF2 mRNA (PMID 33962019)
- Melatonin inhibits the reaction [[Glucose co-treated with Deferoxamine] results in increased expression of MIEF2 mRNA] (PMID 33962019)
- [Deferoxamine co-treated with tert-Butylhydroperoxide] results in increased expression of MIR155 mRNA (PMID 35690295)
- MIR184 mRNA inhibits the reaction [[Deferoxamine co-treated with tert-Butylhydroperoxide] results in increased expression of MIR155 mRNA] (PMID 35690295)
- [Deferoxamine co-treated with tert-Butylhydroperoxide] results in increased expression of MIR184 mRNA (PMID 35690295)
- MIR184 mRNA inhibits the reaction [[Deferoxamine co-treated with tert-Butylhydroperoxide] results in increased expression of MLH1 mRNA] (PMID 35690295)
- MIR184 mRNA inhibits the reaction [[Deferoxamine co-treated with tert-Butylhydroperoxide] results in increased expression of MMP3 mRNA] (PMID 35690295)
- MIR184 mRNA inhibits the reaction [[Deferoxamine co-treated with tert-Butylhydroperoxide] results in increased expression of MMP9 mRNA] (PMID 35690295)
- MIR184 mRNA inhibits the reaction [[Deferoxamine co-treated with tert-Butylhydroperoxide] results in increased expression of MTOR mRNA] (PMID 35690295)
- MIR184 mRNA inhibits the reaction [[Deferoxamine co-treated with tert-Butylhydroperoxide] results in increased expression of PIK3R1 mRNA] (PMID 35690295)
- MIR184 mRNA inhibits the reaction [[Deferoxamine co-treated with tert-Butylhydroperoxide] results in increased expression of SOD1 mRNA] (PMID 35690295)
- MIR184 mRNA inhibits the reaction [[Deferoxamine co-treated with tert-Butylhydroperoxide] results in increased expression of TNFSF10 mRNA] (PMID 35690295)
- MIR184 mRNA inhibits the reaction [[Deferoxamine co-treated with tert-Butylhydroperoxide] results in increased expression of TP53 mRNA] (PMID 35690295)
- MIR184 mRNA inhibits the reaction [[Deferoxamine co-treated with tert-Butylhydroperoxide] results in increased expression of VEGFA mRNA] (PMID 35690295)
- Antineoplastic Agents, Immunological inhibits the reaction [[Deferoxamine co-treated with tert-Butylhydroperoxide] results in increased expression of MLH1 mRNA] (PMID 35690295)
- [Deferoxamine co-treated with tert-Butylhydroperoxide] results in increased expression of MLH1 mRNA (PMID 35690295)
- [Deferoxamine co-treated with SOD2 protein] results in increased expression of MMP1 mRNA (PMID 10464329)
- Deferoxamine inhibits the reaction [15-deoxy-delta(12,14)-prostaglandin J2 results in increased expression of MMP1 mRNA] (PMID 19136476)
- Deferoxamine inhibits the reaction [15-deoxy-delta(12,14)-prostaglandin J2 results in increased expression of MMP1 protein] (PMID 19136476)
- Deferoxamine inhibits the reaction [[Amitrole co-treated with SOD2 protein] results in increased expression of MMP1 mRNA] (PMID 10464329)
- Deferoxamine inhibits the reaction [[Buthionine Sulfoximine co-treated with SOD2 protein] results in increased expression of MMP1 mRNA] (PMID 10464329)
- Calcium Chloride inhibits the reaction [Deferoxamine results in decreased activity of MMP2 protein] (PMID 10086886)
- Deferoxamine inhibits the reaction [ferumoxides results in increased activity of MMP2 protein] (PMID 20338187)
- ferric chloride inhibits the reaction [Deferoxamine results in decreased activity of MMP2 protein] (PMID 10086886)
- [Deferoxamine co-treated with tert-Butylhydroperoxide] results in increased expression of MMP3 mRNA (PMID 35690295)
- Antineoplastic Agents, Immunological inhibits the reaction [[Deferoxamine co-treated with tert-Butylhydroperoxide] results in increased expression of MMP9 mRNA] (PMID 35690295)
- [Deferoxamine co-treated with tert-Butylhydroperoxide] results in increased expression of MMP9 mRNA (PMID 35690295)
- ferric ammonium citrate inhibits the reaction [Deferoxamine results in increased expression of MRPS9 protein] (PMID 19515424)
- Deferoxamine inhibits the reaction [Tetradecanoylphorbol Acetate results in increased expression of MSR1 mRNA] (PMID 9614211)
- [Deferoxamine results in decreased abundance of Iron] which results in increased expression of MT2A mRNA (PMID 12393473)
- [Deferoxamine co-treated with tert-Butylhydroperoxide] results in increased expression of MTOR mRNA (PMID 35690295)
- [Deferoxamine results in decreased abundance of Iron] which results in decreased expression of MYC mRNA (PMID 12393473)
- Deferoxamine inhibits the reaction [beryllium sulfate results in increased expression of NCOA4 mRNA] (PMID 36843388)
- Deferoxamine inhibits the reaction [beryllium sulfate results in increased expression of NCOA4 protein] (PMID 36843388)
- Deferoxamine inhibits the reaction [Cisplatin results in increased expression of NCOA4 mRNA] (PMID 39353481)
- Deferoxamine inhibits the reaction [Cisplatin results in increased expression of NCOA4 protein] (PMID 39353481)
- Deferoxamine inhibits the reaction [di-n-propyldithiocarbamate results in increased expression of NCOA4 protein] (PMID 32687844)
- Deferoxamine promotes the reaction [Palmitic Acid results in increased expression of NCOA4 protein] (PMID 32283200)
- NDRG1 protein results in decreased susceptibility to Deferoxamine (PMID 24532803)
- Deferoxamine inhibits the reaction [7,8-Dihydro-7,8-dihydroxybenzo(a)pyrene 9,10-oxide results in decreased expression of NFE2L2 protein] (PMID 36450496)
- Deferoxamine inhibits the reaction [Nitroprusside results in decreased expression of NFE2L2 protein] (PMID 31066958)
- Deferoxamine inhibits the reaction [phenethyl isothiocyanate results in increased expression of and affects the localization of NFE2L2 protein] (PMID 26945724)
- ferrous sulfate inhibits the reaction [Deferoxamine inhibits the reaction [Ethacrynic Acid affects the localization of NFE2L2 protein]] (PMID 26945724)
- ferrous sulfate inhibits the reaction [Deferoxamine inhibits the reaction [phenethyl isothiocyanate results in increased expression of and affects the localization of NFE2L2 protein]] (PMID 26945724)
- Deferoxamine inhibits the reaction [Benzo(a)pyrene results in increased expression of NQO1 mRNA] (PMID 14645679)
- Deferoxamine inhibits the reaction [Carbon Tetrachloride results in increased expression of NQO1 mRNA] (PMID 39367970)
- Deferoxamine inhibits the reaction [Particulate Matter results in decreased expression of OCLN protein] (PMID 39189708)
- [Glucose co-treated with Deferoxamine] results in increased expression of OPA1 mRNA (PMID 33962019)
- Melatonin inhibits the reaction [[Glucose co-treated with Deferoxamine] results in increased expression of OPA1 mRNA] (PMID 33962019)
- ferric ammonium citrate inhibits the reaction [Deferoxamine results in increased expression of P4HA1 protein] (PMID 19515424)
- Indomethacin promotes the reaction [Deferoxamine results in increased cleavage of PARP1 protein] (PMID 21882223)
- Sulindac promotes the reaction [Deferoxamine results in increased cleavage of PARP1 protein] (PMID 21882223)
- ferric ammonium citrate inhibits the reaction [Deferoxamine results in increased expression of PDHB protein] (PMID 19515424)
- [Deferoxamine results in decreased abundance of Iron] which results in increased expression of PFKFB4 mRNA (PMID 16025159)
- ferric ammonium citrate inhibits the reaction [Deferoxamine results in increased expression of PGK1 protein] (PMID 19515424)
- [Deferoxamine co-treated with tert-Butylhydroperoxide] results in increased expression of PIK3R1 mRNA (PMID 35690295)
- [Glucose co-treated with Deferoxamine] results in increased expression of PINK1 mRNA (PMID 33962019)
- Melatonin inhibits the reaction [[Glucose co-treated with Deferoxamine] results in increased expression of PINK1 mRNA] (PMID 33962019)
- Deferoxamine inhibits the reaction [ferric nitrilotriacetate results in increased activity of PLAU mRNA] (PMID 17571974)
- Deferoxamine inhibits the reaction [ferric nitrilotriacetate results in increased expression of PLAU mRNA] (PMID 17571974)
- Deferoxamine promotes the reaction [Oxygen deficiency results in increased expression of PLIN2 protein] (PMID 34648812)
- [Paclitaxel co-treated with FV-429 compound co-treated with Deferoxamine] promotes the reaction [Oxygen deficiency results in increased expression of PLIN2 protein] (PMID 34648812)
- [Glucose co-treated with Deferoxamine] results in increased expression of PMAIP1 mRNA (PMID 33962019)
- Melatonin inhibits the reaction [[Glucose co-treated with Deferoxamine] results in increased expression of PMAIP1 mRNA] (PMID 33962019)
- [Deferoxamine results in decreased abundance of Iron] which results in decreased expression of PMP22 mRNA (PMID 12393473)
- ferric ammonium citrate inhibits the reaction [Deferoxamine results in increased expression of PPIA protein] (PMID 19515424)
- 2-(2-amino-3-methoxyphenyl)-4H-1-benzopyran-4-one inhibits the reaction [Deferoxamine results in increased expression of PTGS2 protein] (PMID 16527254)
- Deferoxamine inhibits the reaction [[Antimony Potassium Tartrate results in increased abundance of Antimony] which results in increased expression of PTGS2 protein] (PMID 39954839)
- Deferoxamine inhibits the reaction [beryllium sulfate results in increased expression of PTGS2 mRNA] (PMID 36843388)
- Deferoxamine inhibits the reaction [bisphenol A results in increased expression of PTGS2 protein] (PMID 38103660, 38326183)
- ferric citrate inhibits the reaction [Deferoxamine results in increased expression of PTGS2 protein] (PMID 16527254)
- Indomethacin promotes the reaction [Deferoxamine results in increased expression of PTGS2 protein] (PMID 21882223)
- [Sulindac co-treated with Deferoxamine] results in increased expression of PTGS2 protein (PMID 21882223)
- TP53 gene mutant form promotes the reaction [Deferoxamine results in increased expression of PTGS2 protein] (PMID 16527254)
